MNXR177657: RXN0-361.c

Reaction: cytidine + H2O = aldehydo-D-ribose + cytosine
Mass and charge balanced.
Compounds:
- cytidine (MNXM1363925; chebi:17562), C9H13N3O5, charge 0, SMILES NC1=NC(=O)N([C@@H]2O[C@H](CO)[C@@H](O)[C@H]2O)C=C1
- H2O (WATER; mnx:WATER), H2O, charge 0, SMILES [H]O[H]
- aldehydo-D-ribose (MNXM732918; chebi:47014), C5H10O5, charge 0, SMILES O=C[C@H](O)[C@H](O)[C@H](O)CO
- cytosine (MNXM761; chebi:16040), C4H5N3O, charge 0, SMILES NC1=NC(=O)NC=C1
EC numbers: 3.2.2.-

The same reaction in each source database:
- ModelSEED rxn26065 (RXN0-361.c): H2O + Cytidine = Cytosine + RIBOSE
